complement component 8 subunit alpha
KEGG ortholog K03997
Symbol: C8A

## Pathways
  Complement and coagulation cascades (map04610)
  Regulation of actin cytoskeleton (map04810)
  Prion disease (map05020)
  Amoebiasis (map05146)
  Coronavirus disease - COVID-19 (map05171)
  Systemic lupus erythematosus (map05322)

## Diseases
  Late complement pathway defects (H00103)

## Genes in model organisms
  Homo sapiens (human): C8A
  Mus musculus (house mouse): C8a
  Rattus norvegicus (rat): C8a
  Danio rerio (zebrafish): c8a

## References
  Steckel EW et al. The eighth component of human complement. Purification and physicochemical characterization of its unusual subunit structure. J Biol Chem 255:11997-2005 (1980) PMID:7440581
